P-selectin cytoplasmic tail-associated protein (PCAP) (gene pcap, UniProt Q96JQ3, HMDBP09004, locus 1q42.2-q43)

Organism: Homo sapiens
Type: enzyme
General function: Involved in carboxy-lyase activity
Domains: Pyridoxal_deC (PF00282)

Associated metabolites:
Pyridoxal 5'-phosphate

Gene Ontology:
Function: catalytic activity; pyridoxal phosphate binding; cofactor binding; binding; carboxy-lyase activity; lyase activity; carbon-carbon lyase activity
Process: metabolic process; cellular metabolic process; carboxylic acid metabolic process; oxoacid metabolic process; organic acid metabolic process